L-arginine degradation V (arginine deiminase pathway)

Organisms with evidence: Chlamydomonas reinhardtii
Source: PlantCyc 17.0

Identifier: ARGDEGRAD-PWY
Pathway class: L-arginine Degradation
Sub-pathways: L-citrulline degradation
Expected taxonomic range: Archaea; Eukaryota; Bacteria
References: PMID 12450748, 3534538, 6303241, 977548, 100070, 5903088, 6312311, 7866382, 12706792, 2228433, 8278506, 2843090, 11094270

Summary:
The arginine deiminase (ADI) pathway is widely distributed among prokaryotic organisms. It has been detected in many organisms, including lactic bacteria [PMID 10359490, 10733246, 15939575], Bacilii [PMID 4436643, 690081], Pseudomonas species [PMID 6438064, 3129535], Aeromonas species [PMID 6303241], Clostridia [PMID 12999794, 5335895], Mycoplasma secies [PMID 5911610, 126306, 6438064, 3806049], Sterptococci [PMID 2843090, 12406748], Spiroplasma secies, Spirochaetes [PMID 977548], and cyanobacteria [PMID 100070]. It was also demonstrated in the halophylic archaeon Halobacterium salinarum [PMID 5903088]. In addition, the pathway is also present in some primitive eukaryotic protozoans, including Trichomonas vaginalis [PMID 6312311], Tritrichomonas suis [PMID 7866382], Hexamita inflata [PMID 12706792], and Giardia intestinalis, in which it plays a significant role in energy metabolism, providing a route for anaerobic substrate level phosphorylation [PMID 2228433]. The enzymes of this pathway have also been found in Arabidopsis thaliana col, and it was shown that Arabidopsis chloroplasts can metabolize arginine and citrulline all the way to CO2. However, since Arabidopsis rarely encounters exogenous arginine or citrulline, it is assumed that in this organism this pathway may serve as a means for extracting nitrogen from endogenous sources [PMID 8278506]. Organisms that employ this pathway use the enzyme arginine deiminase to convert arginine to L-citrulline and ammonia. Citrulline is degraded further (see citrulline degradation), forming ATP, CO2, and L-ornithine [PMID 8759859, 10733246]. The arginine deiminase pathway provides the organisms with energy, carbon, and nitrogen. In addition, it has been suggested that the pathway can also protect some bacteria from acidic conditions, by the production of ammonia. Indeed, the arginine deiminase system can function at very low pH. For example, in Spiroplasma citri FA-1, the pH at which arginolysis was reduced to 10% of the maximum was between 2.1 and 2.6, or more than 1 full pH unit below the minimum for glycolysis (pH 3.7), and more than 2 units below the minimum for growth in complex medium (pH 4.7) [PMID 2843090]. The arginine deiminase pathway is thought to be a critical factor in oral biofilm pH homeostasis that may inhibit the emergence of a cariogenic flora [PMID 11094270]. The genes encoding the enzymes of this pathway are often found in an operon, which may also include the arcD gene, encoding a membrane-bound arginine-ornithine antiporter, as well as a putative aminopeptidase-encoding arcT gene and a regulator-encoding arcR gene [PMID 1311296, 9696763, 12450828].

Reactions in order:
1. H2O + L-arginine => ammonium + L-citrulline (EC 3.5.3.6; ARGININE-DEIMINASE-RXN)
   enzyme: arginine deiminase [Chlamydomonas reinhardtii], gene not recorded
[L-citrulline degradation]
2. H+ + L-citrulline + phosphate <=> L-ornithine + carbamoyl phosphate (EC 2.1.3.3; ORNCARBAMTRANSFER-RXN)
   enzyme: ornithine carbamoyltransferase [Arabidopsis thaliana], gene not recorded; located in mitochondrion
   enzyme: ornithine carbamoyltransferase [Arabidopsis thaliana], encoded by OTC (AT1G75330); evidence: PMID 10561504. Note: The cDNA encoding for ornithine carbamoyltransferase (OTC) has been identified from a T-DNA-tagged mutant. This mutant is sensitive to ornithine which accumulates due to a partial loss of function of the mutant allele of the OTC gene. The OTC gene overlaps with another, unrelated gene (AUL1), one of the rare cases of gene convergence observed in Arabidopsis thaliana.
3. carbamoyl phosphate + ADP <=> carbamate + ATP (EC 2.7.2; RXN-14196)
   no enzyme is linked to this step in the database
4. carbamate + 2 H+ => CO2 + ammonium (EC 4.2.1.104; RXN0-5222; spontaneous)

Genes (1): OTC
